Pathway figure: Isoflavones from Semen Sojae Preparatum Improve Atherosclerosis and Oxidative Stress by Modulating Nrf2 Signaling Pathway through Estrogen-Like Effects
Paper: Isoflavones from Semen Sojae Preparatum Improve Atherosclerosis and Oxidative Stress by Modulating Nrf2 Signaling Pathway through Estrogen-Like Effects. Jinzhou Guo, et al. Evid Based Complement Alternat Med. 2022;2022:4242099. PMC9010186, F6

Caption: Summary and speculation on the potential mechanism of ISSP in improving oxidative stress based on the results of this experiment.
